PI3 (Homo sapiens): relations recorded in Comparative Toxicogenomics Database
Gene-to-gene relations here were derived automatically, often by joining two papers through a shared chemical. They need not mean that one gene acts on the other.

PI3 controls expression of MUC5AC [PMID 21419012].
PI3 has its expression controlled by TGFB1 [PMID 30165855].
PI3 is affected by 17beta-estradiol [PMID 22217510, 22574217, 30165855]; 3,4-dichloroaniline [PMID 24172598]; CGP 52608 [PMID 28238834]; Copper [PMID 20971185]; Lactic Acid [PMID 30851411]; N(alpha)-methyl-L-tryptophan [PMID 31054353]; N-nitrosodiethylamine [PMID 21527772]; S-(1,2-dichlorovinyl)-L-cysteine [PMID 35811015]; all-trans-retinoic acid [PMID 33167477]; benzo[a]pyrene [PMID 27901495]; bisphenol A [PMID 31601247]; butanal [PMID 26079696]; cadmium atom [PMID 29741670]; cisplatin [PMID 20705681]; crocidolite asbestos [PMID 24160326, 25757056]; diuron [PMID 24172598]; doxorubicin [PMID 29803840]; fragrance [PMID 24768652]; fulvestrant [PMID 31601247]; hydroquinone [PMID 31256213]; lipopolysaccharide [PMID 35811015]; malathion [PMID 37047231]; methylisothiazolinone [PMID 31629900]; nickel atom [PMID 24768652, 25583101]; norethisterone acetate [PMID 22217510].
PI3 is affected by paclitaxel [PMID 20705681]; paracetamol [PMID 26690555, 29067470]; pentanal [PMID 26079696]; perfluorooctane-1-sulfonic acid [PMID 36864359]; rosuvastatin calcium [PMID 18192897]; silicon dioxide [PMID 25895662]; sodium arsenite [PMID 28595984, 34032870]; sodium dodecyl sulfate [PMID 17936526, 31734321]; troglitazone [PMID 19140230, 25572481]; zoledronic acid [PMID 24714768].
PI3 is in a complex with RORA.